MNXR175158: xenobiotic-transporting ATPase

Reaction: H(+) (MNXM1) [side 1] + Penicillin K (MNXM20337) [side 2] + ADP (MNXM40333) [side 1] + phosphate (MNXM9) [side 1] = Penicillin K (MNXM20337) [side 1] + ATP (MNXM3) [side 1] + H2O (WATER) [side 1]
Mass and charge balanced. Transport between compartments.
Compounds:
- H(+) (MNXM1; mnx:PROTON), H, charge 1, SMILES [H+]
- Penicillin K (MNXM20337; chebi:81064), C16H26N2O4S, charge 0, SMILES CCCCCCCC(=O)N[C@@H]1C(=O)N2[C@@H]1SC(C)(C)[C@@H]2C(=O)O
- ADP (MNXM40333; chebi:456216), C10H12N5O10P2, charge -3, SMILES NC1=NC=NC2=C1N=CN2[C@@H]1O[C@H](COP(=O)([O-])OP(=O)([O-])[O-])[C@@H](O)[C@H]1O
- phosphate (MNXM9; chebi:43474), HO4P, charge -2, SMILES [H]OP(=O)([O-])[O-]
- ATP (MNXM3; chebi:30616), C10H12N5O13P3, charge -4, SMILES NC1=NC=NC2=C1N=CN2[C@@H]1O[C@H](COP(=O)([O-])OP(=O)([O-])OP(=O)([O-])[O-])[C@@H](O)[C@H]1O
- H2O (WATER; mnx:WATER), H2O, charge 0, SMILES [H]O[H]
EC numbers: 3.6.3.44 (Transferred entry: 7.6.2.2)

The same reaction in each source database:
- ModelSEED rxn18856 (xenobiotic-transporting ATPase; 3.6.3.44-RXN.ce.metaexp.CPD-9122_CPD-9122; ATP phosphohydrolase (steroid-exporting); ATP phosphohydrolase (xenobiotic-exporting); MDR protein; P-glycoprotein; PDR protein; multidrug-resistance protein; pleiotropic-drug-resistance protein; steroid-transporting ATPase): H2O [inside] + ATP [inside] + Penicillin K [inside] = ADP [inside] + Phosphate [inside] + H+ [inside] + Penicillin K [outside]
